MNXR202631: reaction in the MetaNetX namespace

Reaction: L-alanine + 5-(3-methylguanidino)-2-oxopentanoate = pyruvate + N(omega)-methyl-L-arginine
Mass and charge balanced.
Compounds:
- L-alanine (MNXM1105732; chebi:57972), C3H7NO2, charge 0, SMILES C[C@H]([NH3+])C(=O)[O-]
- 5-(3-methylguanidino)-2-oxopentanoate (MNXM1379811; chebi:197314), C7H13N3O3, charge 0, SMILES CNC(=[NH2+])NCCCC(=O)C(=O)[O-]
- pyruvate (MNXM23; chebi:15361), C3H3O3, charge -1, SMILES CC(=O)C(=O)[O-]
- N(omega)-methyl-L-arginine (MNXM6339; chebi:114953), C7H17N4O2, charge 1, SMILES CNC(=[NH2+])NCCC[C@H]([NH3+])C(=O)[O-]

The same reaction in each source database:
- Rhea 77319: N(omega)-methyl-L-arginine + pyruvate = 5-(3-methylguanidino)-2-oxopentanoate + L-alanine
